pathway: Membrane Transport

ModelSEED model template for mycobacteria. Each reaction is followed by the functional roles that bring it into a model.

H2O + Choline sulfate => Sulfate + H+ + Choline (rxn00756; conditional)
  requires: Choline-sulfatase (EC 3.1.6.6)
Phosphoenolpyruvate [inside] + TRHL [outside] <=> Pyruvate [inside] + Trehalose 6-phosphate [inside] (rxn02005; conditional)
  requires: PTS system, trehalose-specific IIC component (EC 2.7.1.69) AND Phosphoenolpyruvate-protein phosphotransferase of PTS system (EC 2.7.3.9) AND Phosphocarrier protein of PTS system AND PTS system, trehalose-specific IIB component (EC 2.7.1.69)
Phosphoenolpyruvate [inside] + GLUM [outside] <=> Pyruvate [inside] + D-Glucosamine phosphate [inside] (rxn05569; conditional)
  requires: Phosphoenolpyruvate-protein phosphotransferase of PTS system (EC 2.7.3.9) AND Phosphocarrier protein of PTS system
Phosphoenolpyruvate [inside] + Sucrose [outside] <=> Pyruvate [inside] + 6-Phosphosucrose [inside] (rxn05655; conditional)
  requires: PTS system, sucrose-specific IIB component (EC 2.7.1.69) AND PTS system, sucrose-specific IIC component (EC 2.7.1.69) AND Phosphoenolpyruvate-protein phosphotransferase of PTS system (EC 2.7.3.9) AND Phosphocarrier protein of PTS system
D-Glucose [outside] + Phosphoenolpyruvate [inside] <=> Pyruvate [inside] + D-glucose-6-phosphate [inside] (rxn05226; conditional)
  requires: (PTS system, glucose-specific IIC component (EC 2.7.1.69) AND PTS system, glucose-specific IIB component (EC 2.7.1.69) AND PTS system, glucose-specific IIA component (EC 2.7.1.69)) OR (PTS system, glucose-specific IIC component (EC 2.7.1.69) AND Phosphoenolpyruvate-protein phosphotransferase of PTS system (EC 2.7.3.9) AND Phosphocarrier protein of PTS system AND PTS system, glucose-specific IIB component (EC 2.7.1.69) AND PTS system, glucose-specific IIA component (EC 2.7.1.69)) OR (PTS system, maltose and glucose-specific IIB component (EC 2.7.1.69) AND PTS system, maltose and glucose-specific IIC component (EC 2.7.1.69))
Phosphoenolpyruvate [inside] + D-Fructose [outside] <=> Pyruvate [inside] + D-fructose-1-phosphate [inside] (rxn05560; conditional)
  requires: (PTS system, fructose-specific IIC component (EC 2.7.1.69) AND Phosphoenolpyruvate-protein phosphotransferase of PTS system (EC 2.7.3.9) AND Phosphocarrier protein of PTS system AND PTS system, fructose-specific IIA component (EC 2.7.1.69) AND PTS system, fructose-specific IIB component (EC 2.7.1.69)) OR PTS system, fructose-specific IID component (EC 2.7.1.69)
Phosphoenolpyruvate [inside] + Maltose [outside] <=> Pyruvate [inside] + maltose-6-phosphate [inside] (rxn05607; conditional)
  requires: Maltoporin (maltose/maltodextrin high-affinity receptor, phage lambda receptor protein) OR (PTS system, maltose and glucose-specific IIB component (EC 2.7.1.69) AND Phosphoenolpyruvate-protein phosphotransferase of PTS system (EC 2.7.3.9) AND Phosphocarrier protein of PTS system AND PTS system, maltose and glucose-specific IIC component (EC 2.7.1.69))
Phosphoenolpyruvate [inside] + D-Mannose [outside] <=> Pyruvate [inside] + D-mannose-6-phosphate [inside] (rxn05610; conditional)
  requires: PTS system, mannose-specific IID component (EC 2.7.1.69) OR (PTS system, mannose-specific IIC component (EC 2.7.1.69) AND Phosphoenolpyruvate-protein phosphotransferase of PTS system (EC 2.7.3.9) AND PTS system, mannose-specific IIB component (EC 2.7.1.69) AND Phosphocarrier protein of PTS system AND PTS system, mannose-specific IIA component (EC 2.7.1.69))
H2O + NAD + Formylmethanofuran => NADH + CO2 + Methanofuran (rxn11938; conditional)
  requires: (Formylmethanofuran dehydrogenase (tungsten) subunit C (EC 1.2.99.5) AND Formylmethanofuran dehydrogenase (tungsten) subunit D (EC 1.2.99.5)) OR (Formylmethanofuran dehydrogenase subunit B (EC 1.2.99.5) AND Formylmethanofuran dehydrogenase subunit D (EC 1.2.99.5) AND Formylmethanofuran dehydrogenase subunit C (EC 1.2.99.5) AND Formylmethanofuran dehydrogenase subunit A (EC 1.2.99.5)) OR (Formylmethanofuran dehydrogenase (molybdenum) subunit D (EC 1.2.99.5) AND Formylmethanofuran dehydrogenase (molybdenum) subunit B (EC 1.2.99.5) AND Formylmethanofuran dehydrogenase (molybdenum) subunit C (EC 1.2.99.5))
H2O [inside] + ATP [inside] + L-Glutamate [outside] => ADP [inside] + Phosphate [inside] + L-Glutamate [inside] + H+ [inside] (rxn05146; conditional)
  requires: (Glutamate Aspartate transport ATP-binding protein gltL (TC 3.A.1.3.4) AND Glutamate Aspartate transport system permease protein gltK (TC 3.A.1.3.4) AND Glutamate Aspartate transport system permease protein gltJ (TC 3.A.1.3.4) AND Glutamate Aspartate periplasmic binding protein precursor gltI (TC 3.A.1.3.4)) OR Glutamate ABC transporter, periplasmic glutamine-binding protein
H2O [inside] + ATP [inside] + Mn2+ [outside] => ADP [inside] + Phosphate [inside] + Mn2+ [inside] + H+ [inside] (rxn05149; conditional)
  requires: Manganese ABC transporter, ATP-binding protein SitB AND Manganese ABC transporter, inner membrane permease protein SitD AND Manganese ABC transporter, periplasmic-binding protein SitA AND Manganese ABC transporter, inner membrane permease protein SitC
Mn2+ [outside] + H+ [outside] => Mn2+ [inside] + H+ [inside] (rxn05618; conditional)
  requires: Manganese transport protein MntH
H2O [inside] + ATP [inside] + L-Aspartate [outside] => ADP [inside] + Phosphate [inside] + L-Aspartate [inside] + H+ [inside] (rxn05152; conditional)
  requires: Glutamate Aspartate transport ATP-binding protein gltL (TC 3.A.1.3.4) AND Glutamate Aspartate transport system permease protein gltK (TC 3.A.1.3.4) AND Glutamate Aspartate transport system permease protein gltJ (TC 3.A.1.3.4) AND Glutamate Aspartate periplasmic binding protein precursor gltI (TC 3.A.1.3.4)
H2O [inside] + ATP [inside] + L-Glutamine [outside] => ADP [inside] + Phosphate [inside] + L-Glutamine [inside] + H+ [inside] (rxn05155; conditional)
  requires: (Glutamine ABC transporter, periplasmic glutamine-binding protein (TC 3.A.1.3.2) AND Glutamine transport system permease protein glnP (TC 3.A.1.3.2) AND Glutamine transport ATP-binding protein glnQ (TC 3.A.1.3.2)) OR Glutamine ABC transporter, ATP-binding protein GlnQ
H2O [inside] + ATP [inside] + L-Leucine [outside] => ADP [inside] + Phosphate [inside] + H+ [inside] + L-Leucine [inside] (rxn05161; conditional)
  requires: Branched-chain amino acid transport ATP-binding protein livF (TC 3.A.1.4.1) OR Branched-chain amino acid ABC transporter, amino acid-binding protein (TC 3.A.1.4.1) OR Branched-chain amino acid transport system permease protein livM (TC 3.A.1.4.1) OR Branched-chain amino acid transport ATP-binding protein livG (TC 3.A.1.4.1) OR High-affinity branched-chain amino acid transport system permease protein LivH (TC 3.A.1.4.1) OR High-affinity leucine-specific transport system, periplasmic binding protein livK (TC 3.A.1.4.1)
H2O [inside] + ATP [inside] + L-Proline [outside] => ADP [inside] + Phosphate [inside] + H+ [inside] + L-Proline [inside] (rxn05165; conditional)
  requires: L-proline glycine betaine ABC transport system permease protein ProV (TC 3.A.1.12.1) OR L-proline glycine betaine binding ABC transporter protein proX (TC 3.A.1.12.1)
H2O [inside] + ATP [inside] + L-Valine [outside] => ADP [inside] + Phosphate [inside] + H+ [inside] + L-Valine [inside] (rxn05168; conditional)
  requires: Branched-chain amino acid transport ATP-binding protein livF (TC 3.A.1.4.1) OR Branched-chain amino acid ABC transporter, amino acid-binding protein (TC 3.A.1.4.1) OR Branched-chain amino acid transport system permease protein livM (TC 3.A.1.4.1) OR Branched-chain amino acid transport ATP-binding protein livG (TC 3.A.1.4.1) OR High-affinity branched-chain amino acid transport system permease protein LivH (TC 3.A.1.4.1)
H2O [inside] + ATP [inside] + Thiamin [outside] => ADP [inside] + Phosphate [inside] + H+ [inside] + Thiamin [inside] (rxn05177; conditional)
  requires: (Thiamin ABC transporter, transmembrane component AND Thiamin ABC transporter, ATPase component AND Thiamin ABC transporter, substrate-binding component) OR (Transmembrane component YkoC of energizing module of thiamin-regulated ECF transporter for HydroxyMethylPyrimidine AND Additional substrate-binding component of thiamin-regulated ECF transporter for HydroxyMethylPyrimidine AND Duplicated ATPase component YkoD of energizing module of thiamin-regulated ECF transporter for HydroxyMethylPyrimidine)
H2O [inside] + ATP [inside] + L-Isoleucine [outside] => ADP [inside] + Phosphate [inside] + H+ [inside] + L-Isoleucine [inside] (rxn05179; conditional)
  requires: Branched-chain amino acid transport ATP-binding protein livF (TC 3.A.1.4.1) OR Branched-chain amino acid ABC transporter, amino acid-binding protein (TC 3.A.1.4.1) OR Branched-chain amino acid transport system permease protein livM (TC 3.A.1.4.1) OR Branched-chain amino acid transport ATP-binding protein livG (TC 3.A.1.4.1) OR High-affinity branched-chain amino acid transport system permease protein LivH (TC 3.A.1.4.1)
H2O [inside] + ATP [inside] + BET [outside] => ADP [inside] + Phosphate [inside] + H+ [inside] + BET [inside] (rxn05181; conditional)
  requires: (Glycine betaine ABC transport system, permease protein OpuAB AND Glycine betaine ABC transport system, glycine betaine-binding protein OpuAC AND Glycine betaine ABC transport system, ATP-binding protein OpuAA (EC 3.6.3.32)) OR L-proline glycine betaine ABC transport system permease protein ProV (TC 3.A.1.12.1) OR L-proline glycine betaine binding ABC transporter protein proX (TC 3.A.1.12.1) OR Glycine betaine ABC transport system, ATP-binding protein OpuAA (EC 3.6.3.32) OR Glycine betaine ABC transport system permease protein
H2O [inside] + ATP [inside] + Ferrichrome [outside] => ADP [inside] + Phosphate [inside] + H+ [inside] + Ferrichrome [inside] (rxn05188; conditional)
  requires: (Iron compound ABC uptake transporter substrate-binding protein AND Iron compound ABC uptake transporter ATP-binding protein AND Iron compound ABC uptake transporter permease protein) OR (Ferric hydroxamate ABC transporter (TC 3.A.1.14.3), permease component FhuB AND Ferrichrome transport system permease protein fhuG AND Ferric hydroxamate ABC transporter (TC 3.A.1.14.3), ATP-binding protein FhuC AND Ferric hydroxamate ABC transporter (TC 3.A.1.14.3), periplasmic substrate binding protein FhuD) OR (Heme ABC type transporter HtsABC, permease protein HtsC AND Heme ABC type transporter HtsABC, permease protein HtsB) OR Heme ABC type transporter HtsABC, heme-binding protein
H2O [inside] + ATP [inside] + Fe(III)dicitrate [outside] => ADP [inside] + Phosphate [inside] + H+ [inside] + Fe(III)dicitrate [inside] (rxn05189; conditional)
  requires: Iron(III) dicitrate transport system permease protein fecD (TC 3.A.1.14.1) AND Iron(III) dicitrate transport system, periplasmic iron-binding protein FecB (TC 3.A.1.14.1)
K+ [outside] <=> K+ [inside] (rxn05206; conditional)
  requires: Potassium efflux system KefA protein
Fe+3 [outside] => Fe+3 [inside] (rxn05292; conditional)
  requires: Ferrous iron transport periplasmic protein EfeO, contains peptidase-M75 domain and (frequently) cupredoxin-like domain AND Ferrous iron transport peroxidase EfeB
H2O [inside] + ATP [inside] + 2 Citrate [outside] + Fe+3 [outside] => ADP [inside] + Phosphate [inside] + H+ [inside] + 2 Citrate [inside] + Fe+3 [inside] (rxn05557; conditional)
  requires: Iron(III) dicitrate transport system, periplasmic iron-binding protein FecB (TC 3.A.1.14.1) OR Iron(III) dicitrate transport system permease protein fecD (TC 3.A.1.14.1) OR Iron(III) dicitrate transport ATP-binding protein FecE (TC 3.A.1.14.1)
H2O [inside] + ATP [inside] + ala-L-asp-L [outside] => ADP [inside] + Phosphate [inside] + H+ [inside] + ala-L-asp-L [inside] (rxn05533; conditional)
  requires: Oligopeptide transport ATP-binding protein oppF (TC 3.A.1.5.1) OR Oligopeptide transport system permease protein oppC (TC 3.A.1.5.1) OR Oligopeptide transport ATP-binding protein oppD (TC 3.A.1.5.1) OR Dipeptide-binding ABC transporter, periplasmic substrate-binding component (TC 3.A.1.5.2) OR Oligopeptide ABC transporter, periplasmic oligopeptide-binding protein oppA (TC 3.A.1.5.1)
H2O [inside] + ATP [inside] + gly-glu-L [outside] => ADP [inside] + Phosphate [inside] + H+ [inside] + gly-glu-L [inside] (rxn05534; conditional)
  requires: Oligopeptide transport ATP-binding protein oppF (TC 3.A.1.5.1) OR Oligopeptide transport system permease protein oppC (TC 3.A.1.5.1) OR Oligopeptide transport ATP-binding protein oppD (TC 3.A.1.5.1) OR Dipeptide-binding ABC transporter, periplasmic substrate-binding component (TC 3.A.1.5.2) OR Oligopeptide ABC transporter, periplasmic oligopeptide-binding protein oppA (TC 3.A.1.5.1)
H2O [inside] + ATP [inside] + Gly-Met [outside] => ADP [inside] + Phosphate [inside] + H+ [inside] + Gly-Met [inside] (rxn05535; conditional)
  requires: Oligopeptide transport ATP-binding protein oppF (TC 3.A.1.5.1) OR Oligopeptide transport system permease protein oppC (TC 3.A.1.5.1) OR Oligopeptide transport ATP-binding protein oppD (TC 3.A.1.5.1) OR Dipeptide-binding ABC transporter, periplasmic substrate-binding component (TC 3.A.1.5.2) OR Oligopeptide ABC transporter, periplasmic oligopeptide-binding protein oppA (TC 3.A.1.5.1)
H2O [inside] + ATP [inside] + met-L-ala-L [outside] => ADP [inside] + Phosphate [inside] + H+ [inside] + met-L-ala-L [inside] (rxn05536; conditional)
  requires: Oligopeptide transport ATP-binding protein oppF (TC 3.A.1.5.1) OR Oligopeptide transport system permease protein oppC (TC 3.A.1.5.1) OR Oligopeptide transport ATP-binding protein oppD (TC 3.A.1.5.1) OR Dipeptide-binding ABC transporter, periplasmic substrate-binding component (TC 3.A.1.5.2) OR Oligopeptide ABC transporter, periplasmic oligopeptide-binding protein oppA (TC 3.A.1.5.1)
H2O [inside] + ATP [inside] + gly-asp-L [outside] => ADP [inside] + Phosphate [inside] + H+ [inside] + gly-asp-L [inside] (rxn05537; conditional)
  requires: Oligopeptide transport ATP-binding protein oppF (TC 3.A.1.5.1) OR Oligopeptide transport system permease protein oppC (TC 3.A.1.5.1) OR Oligopeptide transport ATP-binding protein oppD (TC 3.A.1.5.1) OR Dipeptide-binding ABC transporter, periplasmic substrate-binding component (TC 3.A.1.5.2) OR Oligopeptide ABC transporter, periplasmic oligopeptide-binding protein oppA (TC 3.A.1.5.1)
H2O [inside] + ATP [inside] + gly-pro-L [outside] => ADP [inside] + Phosphate [inside] + H+ [inside] + gly-pro-L [inside] (rxn05538; conditional)
  requires: Oligopeptide transport ATP-binding protein oppF (TC 3.A.1.5.1) OR Oligopeptide transport system permease protein oppC (TC 3.A.1.5.1) OR Oligopeptide transport ATP-binding protein oppD (TC 3.A.1.5.1) OR Dipeptide-binding ABC transporter, periplasmic substrate-binding component (TC 3.A.1.5.2) OR Oligopeptide ABC transporter, periplasmic oligopeptide-binding protein oppA (TC 3.A.1.5.1)
H2O [inside] + ATP [inside] + Cys-Gly [outside] => ADP [inside] + Phosphate [inside] + H+ [inside] + Cys-Gly [inside] (rxn05539; conditional)
  requires: Oligopeptide transport ATP-binding protein oppF (TC 3.A.1.5.1) OR Oligopeptide transport system permease protein oppC (TC 3.A.1.5.1) OR Oligopeptide transport ATP-binding protein oppD (TC 3.A.1.5.1) OR Dipeptide-binding ABC transporter, periplasmic substrate-binding component (TC 3.A.1.5.2) OR Oligopeptide ABC transporter, periplasmic oligopeptide-binding protein oppA (TC 3.A.1.5.1)
H2O [inside] + ATP [inside] + Ala-Gln [outside] => ADP [inside] + Phosphate [inside] + H+ [inside] + Ala-Gln [inside] (rxn05540; conditional)
  requires: Oligopeptide transport ATP-binding protein oppF (TC 3.A.1.5.1) OR Oligopeptide transport system permease protein oppC (TC 3.A.1.5.1) OR Oligopeptide transport ATP-binding protein oppD (TC 3.A.1.5.1) OR Dipeptide-binding ABC transporter, periplasmic substrate-binding component (TC 3.A.1.5.2) OR Oligopeptide ABC transporter, periplasmic oligopeptide-binding protein oppA (TC 3.A.1.5.1)
H2O [inside] + ATP [inside] + ala-L-glu-L [outside] => ADP [inside] + Phosphate [inside] + H+ [inside] + ala-L-glu-L [inside] (rxn05541; conditional)
  requires: Oligopeptide transport ATP-binding protein oppF (TC 3.A.1.5.1) OR Oligopeptide transport system permease protein oppC (TC 3.A.1.5.1) OR Oligopeptide transport ATP-binding protein oppD (TC 3.A.1.5.1) OR Dipeptide-binding ABC transporter, periplasmic substrate-binding component (TC 3.A.1.5.2) OR Oligopeptide ABC transporter, periplasmic oligopeptide-binding protein oppA (TC 3.A.1.5.1)
H2O [inside] + ATP [inside] + L-alanylglycine [outside] => ADP [inside] + Phosphate [inside] + H+ [inside] + L-alanylglycine [inside] (rxn05542; conditional)
  requires: Oligopeptide transport ATP-binding protein oppF (TC 3.A.1.5.1) OR Oligopeptide transport system permease protein oppC (TC 3.A.1.5.1) OR Oligopeptide transport ATP-binding protein oppD (TC 3.A.1.5.1) OR Dipeptide-binding ABC transporter, periplasmic substrate-binding component (TC 3.A.1.5.2) OR Oligopeptide ABC transporter, periplasmic oligopeptide-binding protein oppA (TC 3.A.1.5.1)
H2O [inside] + ATP [inside] + Ala-His [outside] => ADP [inside] + Phosphate [inside] + H+ [inside] + Ala-His [inside] (rxn05543; conditional)
  requires: Oligopeptide transport ATP-binding protein oppF (TC 3.A.1.5.1) OR Oligopeptide transport system permease protein oppC (TC 3.A.1.5.1) OR Oligopeptide transport ATP-binding protein oppD (TC 3.A.1.5.1) OR Dipeptide-binding ABC transporter, periplasmic substrate-binding component (TC 3.A.1.5.2) OR Oligopeptide ABC transporter, periplasmic oligopeptide-binding protein oppA (TC 3.A.1.5.1)
H2O [inside] + ATP [inside] + Ala-Leu [outside] => ADP [inside] + Phosphate [inside] + H+ [inside] + Ala-Leu [inside] (rxn05544; conditional)
  requires: Oligopeptide transport ATP-binding protein oppF (TC 3.A.1.5.1) OR Oligopeptide transport system permease protein oppC (TC 3.A.1.5.1) OR Oligopeptide transport ATP-binding protein oppD (TC 3.A.1.5.1) OR Dipeptide-binding ABC transporter, periplasmic substrate-binding component (TC 3.A.1.5.2) OR Oligopeptide ABC transporter, periplasmic oligopeptide-binding protein oppA (TC 3.A.1.5.1)
H2O [inside] + ATP [inside] + ala-L-Thr-L [outside] => ADP [inside] + Phosphate [inside] + H+ [inside] + ala-L-Thr-L [inside] (rxn05545; conditional)
  requires: Oligopeptide transport ATP-binding protein oppF (TC 3.A.1.5.1) OR Oligopeptide transport system permease protein oppC (TC 3.A.1.5.1) OR Oligopeptide transport ATP-binding protein oppD (TC 3.A.1.5.1) OR Dipeptide-binding ABC transporter, periplasmic substrate-binding component (TC 3.A.1.5.2) OR Oligopeptide ABC transporter, periplasmic oligopeptide-binding protein oppA (TC 3.A.1.5.1)
H2O [inside] + ATP [inside] + gly-asn-L [outside] => ADP [inside] + Phosphate [inside] + H+ [inside] + gly-asn-L [inside] (rxn05546; conditional)
  requires: Oligopeptide transport ATP-binding protein oppF (TC 3.A.1.5.1) OR Oligopeptide transport system permease protein oppC (TC 3.A.1.5.1) OR Oligopeptide transport ATP-binding protein oppD (TC 3.A.1.5.1) OR Dipeptide-binding ABC transporter, periplasmic substrate-binding component (TC 3.A.1.5.2) OR Oligopeptide ABC transporter, periplasmic oligopeptide-binding protein oppA (TC 3.A.1.5.1)
H2O [inside] + ATP [inside] + Gly-Gln [outside] => ADP [inside] + Phosphate [inside] + H+ [inside] + Gly-Gln [inside] (rxn05547; conditional)
  requires: Oligopeptide transport ATP-binding protein oppF (TC 3.A.1.5.1) OR Oligopeptide transport system permease protein oppC (TC 3.A.1.5.1) OR Oligopeptide transport ATP-binding protein oppD (TC 3.A.1.5.1) OR Dipeptide-binding ABC transporter, periplasmic substrate-binding component (TC 3.A.1.5.2) OR Oligopeptide ABC transporter, periplasmic oligopeptide-binding protein oppA (TC 3.A.1.5.1)
H2O [inside] + ATP [inside] + Molybdate [outside] => ADP [inside] + Phosphate [inside] + H+ [inside] + Molybdate [inside] (rxn05619; conditional)
  requires: Predicted molybdate-responsive regulator YvgK in bacilli
H2O [inside] + ATP [inside] + Gly-Cys [outside] => ADP [inside] + Phosphate [inside] + H+ [inside] + Gly-Cys [inside] (rxn12848; conditional)
  requires: Oligopeptide transport ATP-binding protein oppF (TC 3.A.1.5.1) OR Oligopeptide transport system permease protein oppC (TC 3.A.1.5.1) OR Oligopeptide transport ATP-binding protein oppD (TC 3.A.1.5.1) OR Dipeptide-binding ABC transporter, periplasmic substrate-binding component (TC 3.A.1.5.2) OR Oligopeptide ABC transporter, periplasmic oligopeptide-binding protein oppA (TC 3.A.1.5.1)
H2O [inside] + ATP [inside] + Gly-Leu [outside] => ADP [inside] + Phosphate [inside] + H+ [inside] + Gly-Leu [inside] (rxn12849; conditional)
  requires: Oligopeptide transport ATP-binding protein oppF (TC 3.A.1.5.1) OR Oligopeptide transport system permease protein oppC (TC 3.A.1.5.1) OR Oligopeptide transport ATP-binding protein oppD (TC 3.A.1.5.1) OR Dipeptide-binding ABC transporter, periplasmic substrate-binding component (TC 3.A.1.5.2) OR Oligopeptide ABC transporter, periplasmic oligopeptide-binding protein oppA (TC 3.A.1.5.1)
H2O [inside] + ATP [inside] + Gly-Phe [outside] => ADP [inside] + Phosphate [inside] + H+ [inside] + Gly-Phe [inside] (rxn12850; conditional)
  requires: Oligopeptide transport ATP-binding protein oppF (TC 3.A.1.5.1) OR Oligopeptide transport system permease protein oppC (TC 3.A.1.5.1) OR Oligopeptide transport ATP-binding protein oppD (TC 3.A.1.5.1) OR Dipeptide-binding ABC transporter, periplasmic substrate-binding component (TC 3.A.1.5.2) OR Oligopeptide ABC transporter, periplasmic oligopeptide-binding protein oppA (TC 3.A.1.5.1)
H2O [inside] + ATP [inside] + Gly-Tyr [outside] => ADP [inside] + Phosphate [inside] + H+ [inside] + Gly-Tyr [inside] (rxn12851; conditional)
  requires: Oligopeptide transport ATP-binding protein oppF (TC 3.A.1.5.1) OR Oligopeptide transport system permease protein oppC (TC 3.A.1.5.1) OR Oligopeptide transport ATP-binding protein oppD (TC 3.A.1.5.1) OR Dipeptide-binding ABC transporter, periplasmic substrate-binding component (TC 3.A.1.5.2) OR Oligopeptide ABC transporter, periplasmic oligopeptide-binding protein oppA (TC 3.A.1.5.1)